Oligodeoxyribonucleotides
Mus musculus, Comparative Toxicogenomics Database, MeSH D009838

Oligodeoxyribonucleotides results in increased expression of protein:
- Il10, Il2 (PMID 16143434)

Oligodeoxyribonucleotides analog results in increased secretion of protein:
- Il6, Tnf (PMID 12477282)

Interactions in context:
- [[Carmustine results in decreased activity of GSR protein] which co-treated with Oligodeoxyribonucleotides analog] results in increased abundance of Glutathione Disulfide (PMID 12477282)
- Carmustine promotes the reaction [Oligodeoxyribonucleotides analog results in increased secretion of IL6 protein] (PMID 12477282)
- [Carmustine co-treated with Oligodeoxyribonucleotides analog] results in increased activity of [NFKB1 protein binds to NFKB1 protein] (PMID 12477282)
- [Carmustine co-treated with Oligodeoxyribonucleotides analog] results in increased activity of [NFKB1 protein binds to RELA protein] (PMID 12477282)
- diphenyleneiodonium inhibits the reaction [[Carmustine co-treated with Oligodeoxyribonucleotides analog] results in increased activity of [NFKB1 protein binds to NFKB1 protein]] (PMID 12477282)
- diphenyleneiodonium inhibits the reaction [[Carmustine co-treated with Oligodeoxyribonucleotides analog] results in increased activity of [NFKB1 protein binds to RELA protein]] (PMID 12477282)
- Glutathione Disulfide promotes the reaction [Oligodeoxyribonucleotides analog results in increased activity of [NFKB1 protein binds to NFKB1 protein]] (PMID 12477282)
- Glutathione Disulfide promotes the reaction [Oligodeoxyribonucleotides analog results in increased activity of [NFKB1 protein binds to RELA protein]] (PMID 12477282)
- Carmustine promotes the reaction [Oligodeoxyribonucleotides analog results in increased secretion of TNF protein] (PMID 12477282)
